MNXR161342: Phospholipid: diacylglycerol acyltransferase (16:1(9Z)/20:5(5Z,8Z,11Z,14Z,17Z)/16:0)

Reaction: 1,2-Diacyl-sn-glycerol(16:1(9Z)/20:5(5Z,8Z,11Z,14Z,17Z)) (MNXM1091529) + Phosphatidylcholine(16:1(9Z)/16:0) (MNXM1093734) = 1-16:1(9Z)-2-lysophosphatidylcholine (MNXM1091650) + Triacylglycerol (16:1(9Z)/20:5(5Z,8Z,11Z,14Z,17Z)/16:0) (MNXM1094202)
Not balanced or not checked.

The same reaction in each source database:
- BiGG PLDAGAT_HDE_EPA_PALM_PC_3_c (Phospholipid: diacylglycerol acyltransferase (16:1(9Z)/20:5(5Z,8Z,11Z,14Z,17Z)/16:0)): 1-16:1(9Z)-2-lysophosphatidylcholine + Triacylglycerol (16:1(9Z)/20:5(5Z,8Z,11Z,14Z,17Z)/16:0) = 1,2-Diacyl-sn-glycerol(16:1(9Z)/20:5(5Z,8Z,11Z,14Z,17Z)) + Phosphatidylcholine(16:1(9Z)/16:0)
